Reaction: Reduced acceptor (MNXM1102419) + androst-4-ene-3,17-dione (MNXM730402) = 5alpha-androstan-3,17-dione (MNXM730559) + Acceptor (MNXM8975)
Not balanced or not checked.

The same reaction in each source database:
- KEGG: 5alpha-Androstane-3,17-dione + Acceptor <=> Androstenedione + Reduced acceptor

Names: 3-oxo-5alpha-steroid:(acceptor) delta4-oxidoreductase; 3-oxo-5alpha-steroid 4-dehydrogenase (acceptor)
EC numbers: 1.3.99.5 (3-oxo-5alpha-steroid 4-dehydrogenase (acceptor))
Source identifiers: KEGG R01834
MetaNetX MNXR107195
